MNXR119935: reaction in the MetaNetX namespace

Reaction: 2-(glutathion-S-yl)-2-carboxypropane + Acceptor = CO2 + 2-(glutathion-S-yl)-propene + a reduced two electron carrier
Not balanced or not checked.
Compounds:
- 2-(glutathion-S-yl)-2-carboxypropane (MNXM125858; metacycM:CPD-17439), C14H21N3O8S, charge -2, SMILES CC(CSC[C@H](NC(=O)CC[C@H]([NH3+])C(=O)[O-])C(=O)NCC(=O)[O-])C(=O)[O-]
- Acceptor (MNXM8975; keggC:C00028)
- CO2 (MNXM13; chebi:16526), CO2, charge 0, SMILES O=C=O
- 2-(glutathion-S-yl)-propene (MNXM148252; metacycM:CPD-17444), C13H20N3O6S, charge -1, SMILES C=CCSC[C@H](NC(=O)CC[C@H]([NH3+])C(=O)[O-])C(=O)NCC(=O)[O-]
- a reduced two electron carrier (MNXM36; metacycM:Donor-H2), H4*, charge 0, SMILES [H][*]([H])([H])[H]
EC numbers: 4.1.1

The same reaction in each source database:
- MetaCyc RXN-16198: 2-(glutathion-S-yl)-2-carboxypropane + an oxidized electron carrier + H+ => 2-(glutathion-S-yl)-propene + CO2 + a reduced two electron carrier
- ModelSEED rxn43058: H+ + Acceptor + 2-(glutathion-S-yl)-2-carboxypropane = CO2 + Donor-H2 + 2-(glutathion-S-yl)-propene
